MNXR104695: Triacylglycerol acylhydrolase (18:1(9Z)/18:1(11Z)/16:0)

Reaction: hexadecanoate + 1,2-Diacyl-sn-glycerol (1-(9Z)-octadecenoyl,2-(11Z)-octadecenoyl, 18:1(9Z)/18:1(11Z)) = Triacylglycerol (18:1(9Z)/18:1(11Z)/16:0) + H2O
Not balanced or not checked.

The same reaction in each source database:
- BiGG TAGAH1819Z18111Z160 (Triacylglycerol acylhydrolase (18:1(9Z)/18:1(11Z)/16:0)): H+ + Hexadecanoate (n-C16:0) + 1,2-Diacyl-sn-glycerol (1-(9Z)-octadecenoyl,2-(11Z)-octadecenoyl, 18:1(9Z)/18:1(11Z)) = H2O H2O + Triacylglycerol (18:1(9Z)/18:1(11Z)/16:0)
